SREBF1: innate immunity interactions
Curated in InnateDB. Organism: Homo sapiens.

PLA2G6 physically interacts with SREBF1 (physical interaction; PLA2G6 dna). electrophoretic mobility shift assay, PMID 15450207
Phosphorylation of SREBF1 by MAPK1 (phosphorylation; MAPK1 as enzyme, SREBF1 as enzyme target). protein kinase assay, PMID 10627507
Phosphorylation of SREBF1 by MAPK3 (phosphorylation; MAPK3 as enzyme, SREBF1 as enzyme target). protein kinase assay, PMID 10627507
SREBF1 interacts with Hnf4a (physical association). anti tag coimmunoprecipitation, epithelial cell, embryonic kidney cell line, PMID 14722127
SREBF1 interacts with RELA (physical association; SREBF1 dna). chromatin immunoprecipitation assays, epithelial cell, cervical cancer cell line, PMID 14527995
SREBF1 physically interacts with Hnf4a (physical interaction). pull down, PMID 14722127
SREBF1 physically interacts with Ldlr (physical interaction; Ldlr dna). electrophoretic mobility supershift assay, PMID 14722127